ELO1 (SGD:S000003732)
GO-CAM causal activity model. Organism: Saccharomyces cerevisiae S288C.

Annotated activities:
- ELO1 has fatty acid elongase activity [mutant phenotype: PMID 12684876]
- ELO1 acts in fatty acid elongation, unsaturated fatty acid [mutant phenotype: PMID 10850979]
Other statements:
- ELO1 (located in endoplasmic reticulum) [high throughput direct assay: PMID 26928762]